Protein lipoylation via endogenous pathway in Synechococcus elongatus (strain ATCC 33912 / PCC 7942 / FACHB-805) (Anacystis nidulans R2)

Class: Protein modification

Sub-pathway: protein N(6)-(lipoyl)lysine from octanoyl-[acyl-carrier-protein]
Step 1 of 2: Octanoyltransferase, gene lipB (Synpcc7942_2353), UniProt Q31KN6, EC 2.3.1.181
  octanoyl-[ACP] + L-lysyl-[protein] = N(6)-octanoyl-L-lysyl-[protein] + holo-[ACP] + H(+) [RHEA:17665]
  Location: Cytoplasm
  Evidence for the pathway: by sequence model
